Causal activity model. Organism: Danio rerio.

1. RNA polymerase II cis-regulatory region sequence-specific DNA binding, enabled by ahr1b [physical interaction: PMID 30321412]
   input: nfe2l1a [PMID 30321412]

2. RNA polymerase II cis-regulatory region sequence-specific DNA binding, enabled by ahr1b [physical interaction: PMID 30321412]
   input: nfe2l1b [PMID 30321412]

3. RNA polymerase II cis-regulatory region sequence-specific DNA binding, enabled by ahr1b [physical interaction: PMID 30321412]
   input: nfe2l2a [PMID 30321412]

4. RNA polymerase II cis-regulatory region sequence-specific DNA binding, enabled by ahr1b [physical interaction: PMID 30321412]
   input: nfe2l2b [PMID 30321412]

5. RNA polymerase II cis-regulatory region sequence-specific DNA binding, enabled by ahr1b [physical interaction: PMID 30321412]
   input: nfe2 [PMID 30321412]

6. RNA polymerase II cis-regulatory region sequence-specific DNA binding, enabled by ahr1b [physical interaction: PMID 30321412]
   input: nfe2l3 [PMID 30321412]

Gene products: ahr1b, nfe2, nfe2l1a, nfe2l1b, nfe2l2a, nfe2l2b, nfe2l3

Model: ZDB-PUB-181016-20 enabled by ahr1b Drer